One subsystem of OptFlux repository model iCyh755, a genome-scale metabolic model of an organism that the file does not name: 12 reactions and 13 genes.
The model file names no subsystems; reactions are grouped by the subsystem or pathway that their identifiers have in BiGG, VMH, KEGG or MetaCyc, so a group may be only a fragment of its pathway.

- L-Aspartate + ATP ⇌ ADP + 4-Phospho-L-aspartate in the cytosol. ATP:L-aspartate 4-phosphotransferase (EC 2.7.2.4), encoded by Cyan8802_1175.
- Phosphate + NADP + L-Aspartate4-semialdehyde ⇌ H+ + 4-Phospho-L-aspartate + NADPH in the cytosol. L-Aspartate-4-semialdehyde:NADP+ oxidoreductase (phosphorylating) (EC 1.2.1.11), encoded by Cyan8802_3170.
- NADH + H+ + L-2-Amino-acetoacetate → NAD + L-Threonine in the cytosol. L-Threonine:NAD+ oxidoreductase (EC 1.1.1.103), encoded by Cyan8802_2374.
- NAD + 3-Phosphoglycerate ⇌ NADH + H+ + 3-Phosphonooxypyruvate in the cytosol. 3-Phospho-D-glycerate:NAD+ 2-oxidoreductase (EC 1.1.1.95), encoded by Cyan8802_2428.
- ATP + L-Homoserine → H+ + ADP + O-Phospho-L-homoserine in the cytosol. ATP:L-homoserine O-phosphotransferase (EC 2.7.1.39), encoded by Cyan8802_1897.
- H2O + O-Phospho-L-homoserine → H+ + Phosphate + L-Threonine in the cytosol. O-Phospho-L-homoserine phospho-lyase (adding water) (EC 4.2.3.1), encoded by (Cyan8802_1054) or (Cyan8802_4066).
- NADP + L-Homoserine ⇌ H+ + L-Aspartate4-semialdehyde + NADPH in the cytosol. L-Homoserine:NADP+ oxidoreductase (EC 1.1.1.3), encoded by Cyan8802_0827.
- NAD + Glycerate ⇌ NADH + H+ + Hydroxypyruvate in the cytosol. D-Glycerate:NADP+ 2-oxidoreductase (EC 1.1.1.29), encoded by Cyan8802_3073.
- Pyruvate + L-Serine → L-Alanine + Hydroxypyruvate in the cytosol. L-Serine:pyruvate aminotransferase (EC 2.6.1.51), encoded by Cyan8802_3847.
- H2O + 5-10-Methylenetetrahydrofolate + Glycine ⇌ Tetrahydrofolate + L-Serine in the cytosol. 5,10-Methylenetetrahydrofolate:glycine hydroxymethyltransferase (EC 2.1.2.1), encoded by Cyan8802_0782.
- L-Serine + Glyoxalate → Glycine + Hydroxypyruvate in the cytosol. L-Serine:glyoxylate aminotransferase (EC 2.6.1.45), encoded by Cyan8802_2630.
- H2O + O2 + Glycine → NH3 + H2O2 + Glyoxalate in the cytosol. Aminoacetic acid:oxygen oxidoreductase (deaminating) (EC 1.4.3.19), encoded by Cyan8802_4149.

Subsystem: Glycine, serine and threonine metabolism